Plastoquinone A (cpd07274) in ModelSEED biochemistry

formula C53H80O2, charge 0, mass 748.0; SMILES CC(C)=CCC/C(C)=C/CC/C(C)=C/CC/C(C)=C/CC/C(C)=C/CC/C(C)=C/CC/C(C)=C/CC/C(C)=C/CC/C(C)=C/CC1=CC(=O)C(C)=C(C)C1=O; InChIKey FKUYMLZIRPABFK-IQSNHBBHSA-N

Synonyms: (all-E)-2,3-dimethyl-5-(3,7,11,15,19,23,27,31,35-nonamethyl-2,6,10,14,18,22,26,30,34-hexatricontanonaenyl)-2,5-cyclohexadiene-1-4-dione; 2,3-dimethyl-5-(solanesyl)-1,4-benzoquinone; 2,3-dimethyl-5-[(2E,6E,10E,14E,18E,22E,26E,30E)-3,7,11,15,19,23,27,31,35-nonamethylhexatriaconta-2,6,10,14,18,22,26,30,34-nonaen-1-yl]cyclohexa-2,5-diene-1,4-dione; Kofler's quinone; PLASTOQUINONE; PQ-9; PQ9; Plastoquinone-9

KEGG C10385; MetaCyc PLASTOQUINONE, PLASTOQUINONE-9; ChEBI 28377

Formed in:
- 2 Oxidized plastocyanin + Plastoquinol-9 <=> 2 H+ + Plastoquinone A + 2 Reduced plastocyanin (rxn12059, EC 1.10.9.1)
- S-Adenosyl-L-methionine + 2-Methyl-6-solanyl-1,4-benzoquinol <=> S-Adenosyl-homocysteine + 3 H+ + Plastoquinone A (rxn15786, EC 2.1.1.-)
- Plastoquinol-9 + 2 Oxidized-Plastocyanins <=> 2 H+ + Plastoquinone A + 2 Plastocyanin-Reduced (rxn20595, EC 1.10.9.1, 1.10.99.1)
- 2 Plastoquinol-9 + 9,15,9'-tricis-zeta-Carotene => 15-cis-Phytoene + 2 Plastoquinone A (rxn21666, EC 1.3.5.5)
- Plastoquinol-9 + 15,9'-dicis-Phytofluene => 15-cis-Phytoene + Plastoquinone A (rxn22681)
- Plastoquinol-9 + 9,15,9'-tricis-zeta-Carotene => Plastoquinone A + 15,9'-dicis-Phytofluene (rxn22683)
- Acceptor + plastoquinol A <=> Plastoquinone A + Donor-H2 (rxn28961)
- 2 Oxidized-Plastocyanins + plastoquinol A <=> 4 H+ + Plastoquinone A + 2 Plastocyanin-Reduced (rxn37613, EC 1.10.9.1)
- Echinenone + 2 Plastoquinol-9 => H2O + beta-Carotene + 2 Plastoquinone A (rxn44810)
- O2 [inside] + 4 H+ [inside] + 2 Plastoquinol-9 [inside] <=> 2 H2O [inside] + 4 H+ [outside] + 2 Plastoquinone A [inside] + hn [inside] (rxn46370, EC 1.10.3.9)
- Plastoquinol-9 + Acceptor <=> Plastoquinone A + Donor-H2 (rxn47529)
- 2 H+ [outside] + Plastoquinol-9 [inside] + 2 Oxidized-Plastocyanins [inside] <=> 4 H+ [inside] + Plastoquinone A [inside] + 2 Plastocyanin-Reduced [inside] (rxn47815, EC 7.1.1.f)
- 2 H+ [outside] + Plastoquinol-9 [inside] + 2 an oxidized cytochrome c6 [inside] <=> 4 H+ [inside] + Plastoquinone A [inside] + 2 a reduced cytochrome c6 [inside] (rxn57466)
- O2 [outside] + 4 H+ [outside] + 2 Plastoquinol-9 [inside] => 2 H2O [outside] + 4 H+ [inside] + 2 Plastoquinone A [inside] (rxn58025)
- O2 [inside] + 4 H+ [inside] + 2 Plastoquinol-9 [inside] => 2 H2O [inside] + 4 H+ [outside] + 2 Plastoquinone A [inside] (rxn58081)
- Fumarate [outside] + Plastoquinol-9 [inside] => Succinate [outside] + Plastoquinone A [inside] (rxn58766)
- 2 H+ [inside] + Oxidized-Plastocyanins [outside] + a semiplastoquinone [outside] <=> 2 H+ [outside] + Plastoquinone A [outside] + Plastocyanin-Reduced [outside] (rxn59361)
Consumed in:
- 2 H2O + 2 Plastoquinone A + 4 hn <=> O2 + 2 Plastoquinol-9 (rxn20632, EC 1.10.3.9)
- H+ + Plastoquinone A + NADH-P-OR-NOP <=> Plastoquinol-9 + NAD-P-OR-NOP (rxn22764, EC 1.6.5.2)
- 2 H+ + Plastoquinone A + 2 e- <=> Plastoquinol-9 (rxn23078)
- 15-cis-Phytoene + Plastoquinone A <=> Plastoquinol-9 + 15,9'-dicis-phytofluene (rxn28892, EC 1.3.5.5)
- Plastoquinone A + 15,9'-dicis-phytofluene <=> Plastoquinol-9 + 9,15,9'-tricis-zeta-Carotene (rxn28894, EC 1.3.5.5)
- NADPH + H+ + Plastoquinone A <=> NADP + Plastoquinol-9 (rxn36824, EC 1.6.5.2)
- NADH + H+ + Plastoquinone A <=> NAD + Plastoquinol-9 (rxn36825, EC 1.6.5.2)
- 2 H+ + S-Dihydroorotate + Plastoquinone A <=> Orotate + plastoquinol A (rxn37587, EC 1.3.5.2)
- 2 H+ + D-Lactate + Plastoquinone A <=> Pyruvate + plastoquinol A (rxn37593, EC 1.1.-.-)
- 2 H+ + L-Malate + Plastoquinone A <=> Oxaloacetate + plastoquinol A (rxn37602, EC 1.1.5.4)
- 2 H2O + 4 H+ + 2 Plastoquinone A + 4 hn <=> O2 + 2 plastoquinol A (rxn37614, EC 1.10.3.9)
- 4 H+ + 15-cis-Phytoene + 2 Plastoquinone A <=> 9,15,9'-tricis-zeta-Carotene + 2 plastoquinol A (rxn37616, EC 1.3.5.5)
- 2 H+ + Plastoquinone A + 9,9'-Di-cis-zeta-carotene <=> 7,9,9'-tricis-Neurosporene + plastoquinol A (rxn37617, EC 1.3.5.6)
- 2 H+ + Plastoquinone A + 7,9,9'-tricis-Neurosporene <=> 7,9,7',9'-Tetra-cis-lycopene + plastoquinol A (rxn37619, EC 1.3.5.6)
- 2 H+ + 15-cis-Phytoene + Plastoquinone A <=> 15,9'-dicis-Phytofluene + plastoquinol A (rxn37621, EC 1.3.5.5)
- 2 H+ + Plastoquinone A + 15,9'-dicis-Phytofluene <=> 9,15,9'-tricis-zeta-Carotene + plastoquinol A (rxn37622, EC 1.3.5.5)
- NADPH + 3 H+ + Plastoquinone A <=> NADP + plastoquinol A (rxn37623, EC 1.6.5.2)
- NADH + 3 H+ + Plastoquinone A <=> NAD + plastoquinol A (rxn37624, EC 1.6.5.2)
- 2 H+ + Glycerol-3-phosphate + Plastoquinone A <=> Glycerone-phosphate + plastoquinol A (rxn37633, EC 1.1.5.3)
- 4 H+ [inside] + Plastoquinone A [inside] + 2 e- [inside] <=> 2 H+ [outside] + Plastoquinol-9 [inside] (rxn40737)
- 2 H2O + 2 Plastoquinone A + 4 Sulfur-Acceptors <=> O2 + 2 Plastoquinol-9 (rxn49938)
- 6 H+ [outside] + Plastoquinone A [inside] + 2 Reduced-ferredoxins [outside] <=> 4 H+ [inside] + Plastoquinol-9 [inside] + 2 Oxidized-ferredoxins [outside] (rxn57667)
- NADH [outside] + H+ [outside] + Plastoquinone A [inside] <=> NAD [outside] + Plastoquinol-9 [inside] (rxn58393)
- 2 H+ [inside] + Plastoquinone A [outside] + 2 e- [outside] <=> Plastoquinol-9 [outside] (rxn59159)
- 2 H+ [outside] + Plastoquinone A [inside] + 2 e- [inside] <=> Plastoquinol-9 [inside] (rxn59201)